Text mining of the figure suggests these Homo sapiens genes: WWC1, LATS1, YAP1, IRF3, GSDMD, NLRP3, MPO, CXCL1, CXCL2

Caption: Schematic model of WWC1-mediated regulation in sepsis-induced lung injury (SiLI). Under normal conditions, WWC1 acts as a scaffold to promote LATS1 activation, which phosphorylates and inhibits YAP1. WWC1 also suppresses the cGAS-STING pathway. Upon sepsis challenge (CLP), WWC1 deficiency leads to: 1)Reduced LATS1 activity allows YAP1 to translocate to the nucleus. 2) loss of inhibition leads to STING-IRF3 signaling. These two axes parallelly drive pyroptosis (NLRP3/GSDMD), NETosis (PAD4/CiH3), and the recruitment of M1/M2b macrophages, ultimately exacerbating lung injury
Paper: WWC1 deficiency exacerbates sepsis-induced lung injury by promoting NETosis, M1 and M2b macrophage recruitment, and pyroptosis via YAP1 and STING pathways. Yifeng Chen, et al. J Inflamm (Lond). 2026;23(NA). PMC13227824, F7
Pathway figure: WWC1-mediated regulation in sepsis-induced lung injury (SiLI)
